Assembling a plug-and-play production line for combinatorial biosynthesis of aromatic polyketides in Escherichia coli
Assembling a plug-and-play production line for combinatorial biosynthesis of aromatic polyketides in Escherichia coli. Matthew Cummings, et al. PLoS Biol. 2019 Jul;17(7):e3000347. PMC6638757, F7

A schematic representation of an AntA-I plug-and-play biosynthetic scaffold extended with enzymes sourced from a range of organisms. Metabolites produced through addition of O-methyltransferase (from M. truncatula) and RadH (from Chaetomium chiversii) are shown in red and blue boxes correspondingly. Enzymes within AntA-I plug-and-play core biosynthetic pathway are represented in light grey boxes. Additional non-cognate secondary tailoring enzymes are shown in darker grey boxes. Dotted lines represent deviation away from the natural AQ256 biosynthetic pathway. ACP, acyl carrier protein; CLF, chain length factor; KS, ketosynthase.
